hexadehydroastechrome biosynthetic gene cluster (FunBGCs FBGC00594)

Organism: Aspergillus fumigatus A1163
Core enzymes: NRPS, PT (DMATS)

Genes, in cluster order
- hasH (AFUB_036230; EDP52457.1; 532 aa, +): cytochrome P450 monooxygenase HasH
- hasG (AFUB_036240; EDP52458.1; 468 aa, +): FAD-linked oxidoreductase HasG
- hasF (AFUB_036250; EDP52459.1; 763 aa, +): transcription factor HasF
- hasE (AFUB_036260; EDP52460.1; 472 aa, -): DMATS-type prenyltransferase HasE. EC 2.5.1.34
- hasD (AFUB_036270; EDP52461.1; 2202 aa, -): nonribosomal peptide synthetase HasD
- hasC (AFUB_036280; EDP52462.1; 433 aa, +): methyltransferase HasC
- hasB (AFUB_036290; EDP52463.1; 449 aa, -): major facilitator superfamily transporter HasB
- hasA (AFUB_036300; EDP52464.1; 411 aa, +): transcription factor HasA

References: PMID 23360537, doi:10.1021/ja311145n